Gluconeogenesis in Chlorobaculum parvum (strain DSM 263 / NCIMB 8327) (Chlorobium vibrioforme subsp. thiosulfatophilum)

Class: Carbohydrate biosynthesis

Member: Triosephosphate isomerase, gene tpiA (Cpar_1541), UniProt B3QPT6, EC 5.3.1.1
  D-glyceraldehyde 3-phosphate = dihydroxyacetone phosphate [RHEA:18585]
  Location: Cytoplasm
  Function: Involved in the gluconeogenesis. Catalyzes stereospecifically the conversion of dihydroxyacetone phosphate (DHAP) to D-glyceraldehyde-3-phosphate (G3P).
  Evidence for the pathway: by sequence model
